Causal activity model. Organism: Danio rerio.

1. activity of col1a1a [mutant phenotype: PMID 35282456]
   is causally upstream of or within bone remodeling [mutant phenotype: PMID 35282456]

2. activity of col1a1a [mutant phenotype: PMID 35282456]
   is causally upstream of or within bone mineralization [mutant phenotype: PMID 35282456]

3. activity of col1a1a [mutant phenotype: PMID 35282456]
   is causally upstream of or within collagen fibril organization [mutant phenotype: PMID 35282456]

Gene products: col1a1a

Model: Bone remodeling enabled by col1a1a Drer